TCP10L: innate immunity interactions
Curated in InnateDB. Organism: Homo sapiens.

APP interacts with TCP10L (physical association). protein array, PMID 21832049
IKBKG interacts with TCP10L (physical association). protein array, PMID 20098747